Reaction: NAD+ + Thionicotinamide + acetylated Histone H3-peptide <-> Nicotinamide + thio-NAD+ + acetylated Histone H3-peptide (SABIO-RK)

Plasmodium falciparum: protein acetyllysine N-acetyltransferase (EC 2.3.1.286), Sir2A (Q8IE47), PF3D7_0617900 (C6KT19). Source: Plasmodium falciparum Sir2 is an NAD+-dependent deacetylase and an acetyllysine-dependent and acetyllysine-independent NAD+ glycohydrolase (PMID 18729382).
  - acetylated Histone H3-peptide + NAD+ + Thionicotinamide => acetylated Histone H3-peptide + thio-NAD+ + Nicotinamide; rate law Michaelis-Menten; recombinant; 30 °C; concentration(Thionicotinamide) 0 to 0.002 M, concentration(NAD+) 0.0004 M, concentration(acetylated Histone H3-peptide) 0.0004 M, concentration(unknown compound) 1e-06 M, Km(Thionicotinamide) 0.000495 M, kcat 0.006 s^-1